Pathway figure: Production of ROS
Paper: Reactive Oxygen Species: A Key Hallmark of Cardiovascular Disease. Nisha Panth, et al. Adv Med. 2016;2016:9152732. PMC5059509, F1
Text mining of the figure suggests these Homo sapiens genes: MPO, SOD1, SOD3, SOD2

Caption: Production of ROS. The figure shows the pathway of ROS production in the human body with various enzymes involved. SOD: superoxide dismutase; MPO: myeloperoxidase.
